Text mining of the figure suggests these Homo sapiens genes: LIPM, LIPT2, ACE
Text mining of the figure suggests these Mus musculus genes: pl, Lipm, Lipt2, Hc, Ace

Caption: Metabolic pathway analysis of the infantile spasms (IS) group and the HC group. (A) Comparison of metabolic differences at level 1 by PCA and Adonis tests. (B) Comparison of metabolic differences at level 2 by PCA and Adonis tests. (C) Comparison of metabolic differences at level 3 by PCA and Adonis tests. (D) Differences in lipoic acid metabolic pathways, as determined by Mann-Whitney rank-sum tests [case: IS group; HC: healthy control group; red: significant difference (P<0.05); green: non-significant difference (P≥0.05)].
Paper: Investigation of the association between imbalance of the intestinal flora and infantile spasms: a pilot case-control study. Lin Wan, et al. Transl Pediatr. 2021 Apr;10(4):819-833. PMC8107841, F6
Pathway figure: Investigation of the association between imbalance of the intestinal flora and infantile spasms: a pilot case-control study
